Centriole replication enabled by plk4 Drer
GO-CAM causal activity model. Organism: Danio rerio.
Gene products: plk4

Activities:
1. activity of plk4 [mutant phenotype: PMID 39304174]
   is causally upstream of or within centriole replication [mutant phenotype: PMID 39304174]
2. activity of plk4 [mutant phenotype: PMID 39304174]
   is causally upstream of or within cilium organization [mutant phenotype: PMID 39304174]